MIR100 (Homo sapiens): relations recorded in Comparative Toxicogenomics Database

MIR100 is affected by 17beta-estradiol [PMID 30328349]; 17beta-hydroxy-5alpha-androstan-3-one [PMID 25846647]; 2,3,7,8-tetrachlorodibenzodioxine [PMID 30096437]; Arsenic Trioxide [PMID 22072212]; Resveratrol [PMID 22016468]; arsenite(3-) [PMID 22728250]; formaldehyde [PMID 21147603]; hydrogen peroxide [PMID 26339600]; microcystin-LR [PMID 29518473]; paracetamol [PMID 25092309, 28545106]; progesterone [PMID 22950660, 30328349]; sodium arsenite [PMID 29207610].